Organism: Salmonella gallinarum (strain 287/91 / NCTC 13346)

Sub-pathway: AMP from IMP
Step 1 of 2: Adenylosuccinate synthetase, gene purA (SG4206), UniProt B5R9C3, EC 6.3.4.4
  IMP + L-aspartate + GTP = N(6)-(1,2-dicarboxyethyl)-AMP + GDP + phosphate + 2 H(+) [RHEA:15753]
  Cofactors: Mg(2+)
  Location: Cytoplasm
  Function: Plays an important role in the de novo pathway of purine nucleotide biosynthesis. Catalyzes the first committed step in the biosynthesis of AMP from IMP.
  Evidence for the pathway: by sequence model

Pathway: AMP biosynthesis via de novo pathway (purine metabolism) in Salmonella gallinarum (strain 287/91 / NCTC 13346).
